Organism: Yersinia pestis bv. Antiqua (strain Antiqua)

Sub-pathway: 4-amino-4-deoxy-alpha-L-arabinose undecaprenyl phosphate from UDP-4-deoxy-4-formamido-beta-L-arabinose and undecaprenyl phosphate
Step 1 of 2: Undecaprenyl-phosphate 4-deoxy-4-formamido-L-arabinose transferase, gene arnC (YPA_1765), UniProt Q1C741, EC 2.4.2.53
  UDP-4-deoxy-4-formamido-beta-L-arabinose + di-trans,octa-cis-undecaprenyl phosphate = 4-deoxy-4-formamido-alpha-L-arabinopyranosyl di-trans,octa-cis-undecaprenyl phosphate + UDP [RHEA:27722]
  Location: Cell inner membrane; Multi-pass membrane protein
  Function: Catalyzes the transfer of 4-deoxy-4-formamido-L-arabinose from UDP to undecaprenyl phosphate. The modified arabinose is attached to lipid A and is required for resistance to polymyxin and cationic antimicrobial peptides.
  Evidence for the pathway: by sequence model
Step 2 of 2: Probable 4-deoxy-4-formamido-L-arabinose-phosphoundecaprenol deformylase ArnD, gene arnD (YPA_1763), UniProt Q1C743, EC 3.5.1.n3
  4-deoxy-4-formamido-alpha-L-arabinopyranosyl di-trans,octa-cis-undecaprenyl phosphate + H2O = 4-amino-4-deoxy-alpha-L-arabinopyranosyl di-trans,octa-cis-undecaprenyl phosphate + formate [RHEA:27734]
  Evidence for the pathway: by sequence model

Pathway: 4-amino-4-deoxy-alpha-L-arabinose undecaprenyl phosphate biosynthesis (glycolipid biosynthesis) in Yersinia pestis bv. Antiqua (strain Antiqua).
